Reaction: L-ala-L-leu (MNXM527717) [side 1] = L-ala-L-leu (MNXM527717) [side 2]
Mass and charge balanced. Transport between compartments.
Compounds:
- L-ala-L-leu (MNXM527717; seedM:cpd29698)

The same reaction in each source database:
- ModelSEED: L-ala-L-leu [inside] = L-ala-L-leu [outside]

Names: Dipeptide transport (ala-leu) (extracellular to periplasm); DIPEPALtex; Dipeptide transport (ala-leu)

Source identifiers: ModelSEED rxn30267
MetaNetX MNXR179190
